Regulon: TreR regulon
Organism: Pseudoalteromonas tunicata D2
Source: RegPrecise 3
Regulator type: Transcription factor
Regulation mode: repressor
Size: 4 genes in 3 operons
Method: comparative genomics reconstruction; positions are relative to the first gene's start codon
Biological process: Trehalose utilization
Effector: Trehalose
Regulator family: LacI
Regulator locus tag: PTD2_20307
Regulog: TreR - Alteromonadales

Regulated operons:
Operon treR
  Site: TTATGCAAACGTTTGCAATT at -165 (score 6.4)
  treR (PTD2_20307): Transcriptional regulator of trehalose utilization, LacI family
Operon treT-treF
  Site: AAATGCAAACGTTTGCATTT at -113 (score 6.4)
  treT (PTD2_20312): Predicted trehalose permease, MFS family, FucP subfamily
  treF (PTD2_20317): Trehalase (EC 3.2.1.28)
Operon omp(Tre)
  Site: AATTGCAAACGTTTGCATAA at -124 (score 6.4)
  omp(Tre) (PTD2_20302): Trehalose-regulated TonB-dependent outer membrane receptor
